Reaction: (1R,6R)-6-hydroxy-2-succinylcyclohexa-2,4-diene-1-carboxylate hydrolyase (2-succinylbenzoate-forming)
KEGG reaction R04031

## Equation
2-Succinylbenzoate + H2O <=> (1R,6R)-6-Hydroxy-2-succinylcyclohexa-2,4-diene-1-carboxylate

## Compounds
  H2O (C00001, H2O)
  2-Succinylbenzoate (C02730, C11H10O5)
  (1R,6R)-6-Hydroxy-2-succinylcyclohexa-2,4-diene-1-carboxylate (C05817, C11H12O6)

## Substrate-product pairs
  2-Succinylbenzoate / (1R,6R)-6-Hydroxy-2-succinylcyclohexa-2,4-diene-1-carboxylate (RC01053)

## Pathways
  Ubiquinone and other terpenoid-quinone biosynthesis (map00130)
  Metabolic pathways (map01100)
  Biosynthesis of secondary metabolites (map01110)
  Biosynthesis of cofactors (map01240)

## Modules
  Menaquinone biosynthesis, chorismate (+ polyprenyl-PP) => menaquinol (M00116)
  Phylloquinone biosynthesis, chorismate (+ phytyl-PP) => phylloquinol (M00932)

## Enzymes
  o-succinylbenzoate synthase (EC 4.2.1.113)

## Orthologs
  o-succinylbenzoate synthase (menC, K02549): E. coli menC
  isochorismate synthase / 2-succinyl-5-enolpyruvyl-6-hydroxy-3-cyclohexene-1-carboxylate synthase / 2-succinyl-6-hydroxy-2,4-cyclohexadiene-1-carboxylate synthase / o-succinylbenzoate synthase (PHYLLO, K14759): Arabidopsis PHYLLO

## Cross-references
  RHEA: 10199
